(Z)-2,4-dihydroxycinnamate (cpd33163) in ModelSEED biochemistry

formula C9H7O4, charge -1, mass 179.152; SMILES O=C([O-])/C=C\c1ccc(O)cc1O; InChIKey HGEFWFBFQKWVMY-RQOWECAXSA-M

Synonyms: (Z)-3-(2,4-dihydroxyphenyl)-prop-2-enoate; (Z)-2,4-dihydroxycinnamic acid; cis-2,4-dihydroxycinnamate

MetaCyc CPD-15147

Formed in:
- 2',4'-Dihydroxycinnamic acid <=> (Z)-2,4-dihydroxycinnamate (rxn40558, EC 5.2.-.-)
- Umbelliferone => (Z)-2,4-dihydroxycinnamate (rxn46275)